References for The Lacticin Q (Lacticin Q) Family (TC 1.C.93)
============================================================

Draper, L.A., P.D. Cotter, C. Hill, and R.P. Ross. (2015). Lantibiotic resistance. Microbiol. Mol. Biol. Rev. 79: 171-191.
Yoneyama F., Imura Y., Ohno K., Zendo T., Nakayama J., Matsuzaki K. and Sonomoto K. (2009). Peptide-lipid huge toroidal pore, a new antimicrobial mechanism mediated by a lactococcal bacteriocin, lacticin Q. Antimicrob Agents Chemother. 53(8):3211-7.